3-phosphoglycerate
Sus scrofa, Comparative Toxicogenomics Database, MeSH C005156

Effects on cell and tissue processes:
- [deoxynivalenol affects carboxylic acid metabolic process] which affects the abundance of 3-phosphoglycerate, in Jejunum, Enterocytes, Cell Line (PMID 37257635)
